MNXR167465: reaction in the MetaNetX namespace

Reaction: (9Z)-octadecenoate + 2-hexadecanoyl-3-(9Z)-octadecenoyl-sn-glycerol + H(+) = 1,3-di-(9Z)-octadecenoyl-2-hexadecanoylglycerol + H2O
Mass and charge balanced.
Compounds:
- (9Z)-octadecenoate (MNXM1364393; chebi:30823), C18H33O2, charge -1, SMILES CCCCCCCC/C=C\CCCCCCCC(=O)[O-]
- 2-hexadecanoyl-3-(9Z)-octadecenoyl-sn-glycerol (MNXM146892; chebi:75870), C37H70O5, charge 0, SMILES CCCCCCCC/C=C\CCCCCCCC(=O)OC[C@@H](CO)OC(=O)CCCCCCCCCCCCCCC
- H(+) (MNXM1; mnx:PROTON), H, charge 1, SMILES [H+]
- 1,3-di-(9Z)-octadecenoyl-2-hexadecanoylglycerol (MNXM136454; chebi:75846), C55H102O6, charge 0, SMILES CCCCCCCC/C=C\CCCCCCCC(=O)OCC(COC(=O)CCCCCCC/C=C\CCCCCCCC)OC(=O)CCCCCCCCCCCCCCC
- H2O (WATER; mnx:WATER), H2O, charge 0, SMILES [H]O[H]

The same reaction in each source database:
- Rhea 38431: 1,3-di-(9Z)-octadecenoyl-2-hexadecanoylglycerol + H2O = 2-hexadecanoyl-3-(9Z)-octadecenoyl-sn-glycerol + (9Z)-octadecenoate + H(+)
